SynGO synapse annotation of Abl1
Organism: Rattus norvegicus
Type: Gene Ontology causal activity model
Rationale: Fig.2: "c-Abl modulates the synaptic contact number and PSD-95 clustering" - "These results suggest that c-Abl activity specifically modulates PSD-95 clustering and not the general structure of the postsynaptic compartment." Fig.3: "c-Abl kinase activity modulates synaptic clustering of PSD-95" - "Altogether, these results demonstrate that c-Abl activity is required for PSD-95 clustering." Fig.4: "c-Abl interacts with PSD-95, and STI571 modulates PSD-95 tyrosine phosphorylation in hippocampal culture" Fig.5: "PSD-95 tyrosine phosphorylation is regulated by c-Abl activity" - "these results indicate that GST-PSD-95 can be tyrosine phosphorylated by c-Abl." Fig.6: "Tyrosine 533 residue of PSD-95 is phosphorylated by c-Abl and is relevant for PSD-95 clustering" - "These results indicate that the regulation of PSD-95 clustering by c-Abl is mediated by Y533 phosphorylation.". Experimental description: - "Rat hippocampal cultures were prepared as described..." - Species of overexpressed c-Abl; ABL1 is not stated in the paper.
Gene products: Abl1

Annotated activities:
1. activity of Abl1 [PMID 20220006]
   part of: regulation of postsynaptic specialization assembly (occurs in glutamatergic synapse (part of hippocampal formation)) [PMID 20220006]